CBF1 regulon (part 3 of 3)
Saccharomyces cerevisiae S288c, YEASTRACT+

Systematic name: YJR060W
Product: Cbf1p
Targets: 5241 genes: 931 with DNA binding evidence, 5074 with expression evidence, 764 with both
Sign: positive means that the factor raises the gene's expression

YNL033W, HHF2, CRZ1, SAM50, RCM1, YNL017C, PBI2, PYP1, ASI3, SIS1, LST8, HRB1, RLP7, DOM34, RPC34, ATG3, LRO1, NRM1, CSE2, PRP2, YNR014W, SMM1, ACC1, RCF2, ATP23,
YNR021W, SNF12, YNR025C, SEC12, BUD17, CPR8, ZNG1, SSK2, HUB1, ABZ1, RSM19, DBP6, ZRG17, MRX15, YNR042W, MVD1, AGA1, PET494, TRM112, YNR048W, LYS9, POP2, BIO4, BIO3, MNT4,
YNR061C, PUL3, YNR065C, DSE4, MAN2, AIF1, PAU6, PAU20, IMA2, HXT11, HPF1, YOL153C, GRE2, PEX11, PSF3, CTR9, NOP8, RRP40, ARG8, CDC33, RTC1, PFK27, HRT1, GAS4, ALR1,
YGK3, RPL25, TRM13, TRM11, MSN1, PAP2, MSB4, YOL106W, WSC3, HMI1, RFC4, TRM10, YPQ1, SPO21, MSH2, DUF1, ATG19, IRA2, AVO1, ATP19, BRX1, YOL075C, THP1, NUF2, HST1,
RTG1, RIB2, MET22, PRS5, MAM3, GPD2, ARG1, YOL057W, GPM3, AIM39, SPE2, GSH2, RRT8, PSK2, PEX15, NTG2, NGL1, NOP12, RPS15, RPP2A, PRE6, YOL036W, SMC5, MSE1, SIL1,
GAS5, YAP7, MDM38, LAG2, IFM1, TSR4, DIS3, TOS7, TLG2, RCL1, COQ10, CSI2, TOP1, RPB11, PFA4, PHO80, RRP6, UTP23, DNL4, TIR2, AUS1, YOR015W, ERP4, PET127, YOR019W,
DDL1, AHC1, HST3, BUB3, DFG16, CRS5, AKR2, SHE4, PEP12, GLO4, WHI2, TOM6, DBP5, STD1, RSB1, NOB1, SGT1, ASE1, LPL1, CKA2, YOR062C, RPL3, MSA1, VPS5, GYP1,
NRT1, SGO1, CDC21, UFE1, SKI7, BUD21, DIA2, TGL5, LPX1, TCB1, VPS21, PTC5, TMA46, ECM3, ARF3, RKI1, RPS7A, NUP1, RAS1, OST2, PIN2, RGS2, TFC7, CEX1, AZF1,
CIM1, RPO31, RIO1, LEO1, UBP2, CAT5, IAH1, ADE2, AFI1, EFT1, IDH2, SFL1, ELG1, PNO1, MDM32, SPP2, SMP3, ATG40, PDR5, NFI1, PUP1, PET123, MTR10, PNS1, YRR1,
DDP1, GLN4, LCB4, HEM15, LAS17, RPS30B, GSP2, MSB1, IES4, SPR1, ULS1, THI72, PEX27, SLK19, LIP5, MCA1, YOR200W, HIS3, NOC2, RET1, NPT1, RPB10, MGM1, RFC1, YOR218C,
MCT1, ODC2, RPB8, YOR225W, ISU2, MGE1, KIN4, RPL33B, IRC13, YOR238W, ABP140, PUS7, DGA1, SRL1, YOR248W, CLP1, TMA16, SEC63, HNT3, RPN8, GPN2, RBL2, PNT1, YOR268C, PAC1,
FSF1, YTM1, RIM20, CAF20, HEM4, FSH3, PLP2, YOR283W, RRP36, MPD1, SNF2, YPK9, YOR292C, RPS10A, RRS1, MUM3, MBF1, BUD7, YOR300W, RAX1, YOR302W, BIL1, RRG7, MCH5, SNU66,
NOP58, RPL20B, COT1, HSH49, GNT1, PMT3, LDB19, PRO2, MYO2, PDR10, SCD5, MRS2, KRE5, TEA1, RPA190, YOR342C, TYE7, REV1, PYK2, CIN1, SOG2, MSC6, CIR2, HAP5, VTS1,
PDE2, PRT1, PRE10, YOR365C, YOR366W, SCP1, RAD17, RPS12, MRS6, GPB1, NDD1, NUD1, ATF1, AMF1, YOR379C, FRE3, YOR387C, FEX1, ERR2, HSP32, YPL278C, PLC1, DIM1, KEL3, FUM1,
YPL261C, THI21, CLN2, VIK1, YAH1, YPL251W, RPL36B, HUT1, SRP68, IQG1, YPL238C, ENV7, RVB2, NSL1, SSO1, FAS2, YPL229W, ALG5, NEW1, CHP1, MMT2, RPL1A, PCL8, BMS1, YPL216W,
THI6, LEA1, NIP7, SRP72, TYW1, PGC1, HRR25, TPK2, AFT2, RPL7B, APL5, NAB3, UIP4, YPL185W, RTC6, RTT10, CBC2, CUP9, TRE1, SPT14, NIP100, DAP1, MEX67, REV3, ATG29,
SET6, MLH3, PET20, AIM44, TGS1, PRM4, RAD53, RRD2, ATG5, RPL33A, MKK2, SPP1, ISU1, ODC1, COX11, RPL5, TBF1, HHO1, NAN1, TFB2, DBP1, MRP51, IDI1, HOS3, CAR1,
FMP30, ELP4, INA17, MGR2, MSY1, EEB1, SEC62, NOG1, SSU1, GLR1, RPS6A, RLM1, YPL088W, ELP3, SEN54, MOT1, RPS9A, YPL080C, RPL21B, GPI2, YPL071C, MUK1, BTS1, YPL068C, RGL1,
VPS28, ALD6, GRX5, LCL1, KTR6, OAZ1, CAM1, SGF11, NOP4, SSN3, ISM1, EGD1, PMA2, YFS1, SVL3, SUV3, SWI1, HST2, CIP1, RRP12, TAF3, RET3, RQC2, CHL1, TFC8,
NCR1, ICL2, HAA1, SUT2, RPA135, YPR015C, TIF6, DSS4, RLF2, AGC1, SDD4, EAF3, ATH1, CSR2, NTO1, SRO7, GLN1, IRC16, TIP41, TIF5, PUF2, RPL43A, MSF1, TAH18, MAK3,
NHP6A, YPR053C, TFB4, BRR1, YMC1, YPR059C, ARO7, FCY1, YPR063C, ROX1, HOS1, SPE3, NOT5, YPR077C, MRL1, TEF1, GRS2, DIB1, YPR084W, YPR090W, NVJ2, RDS3, SYT1, SNT309, FHL1,
ISR1, RPN7, GLD1, DBF20, MRD1, PIS1, RGC1, MRI1, CLB2, THI22, AXL1, YPR127W, ANT1, SCD6, NAT3, RPS23B, SPN1, TOM5, RRP9, LOA1, TAZ1, KAR3, YPR142C, RRP15, NOC4,
YPR146C, NCE102, PIN3, NCA2, TPO3, CUR1, KRE6, ORC4, MMS1, MRP2, MET16, JIP5, YPR170C, BSP1, YPR172W, VPS4, CSA1, DPB2, PRP4, HDA3, SEC23, SMX3, DPM1, RPO26, SKI3,
OPT2, YPR196W, SGE1, ECM1, CNE1, ACS1, AIM2, BOL3, GCV3, ERV46, CDC19, FUN12, MTW1, FUN19, POP5, PRP45, MYO4, FRT2, MAK16, PMT2, FUN26, CCR4, ATS1, FUN30, LDS1,
PSK1, DEP1, SWC3, SPO7, NUP60, RFA1, SEN34, BUD14, KIN3, CDC15, UIP3, KTD1, YAR047C, YAR053W, YAR066W, YAR069C, PHO11, YAR075W, YBL113C, SRO77, PKC1, RTG3, ECM21, ATP1, BNA4,
YBL096C, YBL094C, RPL32, MAP2, AVT5, TEL1, RPL23A, BOI1, YBL083C, YBL081W, ATG8, RPS8A, YBL070C, SEF1, PRX1, KIP1, SKT5, SHP1, PTH2, PTC3, YBL055C, TOD6, SAS3, SEC17, PSY4,
YBL044W, ERD2, URA7, APL3, POL12, STU1, RIB1, PET9, YBL029W, YBL028C, RPL19B, LSM2, NCL1, MCM2, PIM1, RFT1, POP8, PEP1, FUS3, ACH1, RRN6, FMT1, SCT1, LAA2, HIR1,
SLA1, LDB7, PDR3, HTA2, HTB2, ECM15, NTH2, RER2, RCR1, UGA2, HHF1, HHT1, YBR013C, GRX7, MNN2, CPP1, KAP104, GAL7, GAL10, FUR4, POA1, CHS3, SCO2, YBR027C, CDS1,
RPL4A, SCO1, CHS2, ATP3, CST26, QDR3, FMP23, RPS11B, REB1, YBR051W, YBR053C, UBP14, AKL1, TRM7, YBR062C, CNM1, NRG2, TIP1, ALG14, SLM4, RPG1, SPT7, UBC4, TEC1, MIS1,
RPL19A, IST2, DPB11, ARP4, NET1, SMC3, JEM1, ARG2, YJL070C, UTP18, YJL068C, YJL064W, MRPL8, LAS21, NUP82, BNA3, YHC3, IKS1, ZAP1, LOG1, PEP8, TDH1, GYP6, NSP1, NUP192,
SNX4, TAD2, KAR2, HCA4, VPS53, ECM19, YKR104W, SDC25, YBR219C, YBL005W-B, YDR034C-C, YDR098C-A, YDR210C-C, CSH1, YDR261C-C, YDR316W-A, YDR365W-A, LYS20, IMP21, YER137C-A, YER159C-A, YFL002W-A, YGR038C-A, YAR010C, YGR027W-A,
YGR109W-B, YGR161C-C, YIL171W, YIL080W, YIL082W-A, YJR028W, YJR026W, LYS21, YLR157C-A, YLR227W-A, YLR256W-A, YLR410W-A, YML040W, GIP2, YNL054W-A, YOL103W-A, HXT12, YOR142W-A, YOR192C-A, YOR343W-A, YPL257W-A, YPL257W-B, YPR137C-B, YPR137C-A, YPR158C-C,
YPR158W-A, YBL005W-A, YBR012W-A, YBL101W-A, AAP1, YCL020W, YDR261W-A, YFL002W-B, YGR161W-A, YHR214C-C, YML045W-A, YMR051C

Microarray analysis - wt vs TF mutant (indirect evidence; Moxley 2009, PMID 19346491). Strain BY4741. Condition: YNB media supplemented with 20 mg/L methionine. Genes negatively regulated (1818):
FLO9, NHP6B, TIM12, MMS4, FES1, EXO84, SIF2, VID24, SND3, AIM3, YSA1, RAD16, YBR116C, TPS1, AGP2, HSL7, MEC1, YBR137W, YBR138C, ATG42, IRA1, BMT2, MAK5, SUP45, ADH5,
MRPS9, ARA1, APD1, RIB7, IFA38, UBS1, SSE2, NPL4, YBR174C, SWD3, EHT1, FZO1, RPS6B, YBR184W, GDT1, MED8, YBR197C, BEM1, COS111, KTR3, ERV15, NGR1, SDS24, YBP1, ATG12,
PCS60, TDP1, YBR225W, SWC5, PBP2, ARC40, VHC1, ABD1, ERT1, VVS1, GPX2, ISW1, MRPS5, RIB5, SHG1, YPT10, TSC10, REI1, BIT2, HSM3, UBX7, DPB3, DUG2, YBR287W, APM3,
BSD2, VBA2, PCA1, COS2, YCL076W, KAR4, KTA1, POF1, PDI1, GLK1, GID7, FUS1, FRM2, KCC4, DCC1, SGF29, STP22, LDB16, RER1, YCL001W-A, MRPL32, YCP4, CIT2, YCR006C, DFP3,
RVS161, YCR013C, POL4, CTO1, CWH43, PMP1, NPP1, RHB1, SYP1, PHO87, MATALPHA2, MATALPHA1, ARE1, RSC6, YIH1, HCM1, ATG15, SSK22, ERS1, FUB1, PAT1, CDC50, OCA4, RDS1, COS7,
MPH2, AAD4, AIM6, YPD1, GYP7, MFG1, HO, GCS1, WHI4, HBT1, YDL218W, RRI1, PRR2, GLE1, HEM3, MRPL11, MGT1, YDL199C, RPL35A, MRX19, YDL172C, GLT1, CDC9, ENT1, DMO2,
ATG9, YDL144C, CRD1, RPO21, ARF2, RPL41B, CDC53, STF1, YDL129W, SNA4, UBP1, YFH1, YDL118W, ATG20, TMA17, YDL109C, QRI7, GET3, PMT1, PMT5, LUC7, SUB2, RPS16B, THI3, MDH3,
RXT3, BDF2, PEX19, MBP1, MCH1, YDL041W, YDL032W, ARP2, MRX9, RTK1, DIA3, RPN4, ERP3, TSC13, GRX6, PTC1, MCD1, RMD1, NTH1, RCR2, RAD57, MAF1, TRP1, YDR008C, GAL3,
PSF1, GCV1, YDR029W, PST2, MRH1, ARO3, KRS1, ENA2, NRG1, RPC11, BAP3, HEM12, VMS1, DBF4, CDC34, PST1, EMC10, UBC5, YDR061W, LCB2, FMP16, TPS2, PPH3, RAD55, SED1,
SSS1, VTC5, GRX3, BMH2, TVP15, FOB1, KIN1, INO2, YDR124W, CCW22, YCF1, MKC7, TAF12, KGD2, GIR2, RPA14, NBP2, CDC37, SEC7, HSP42, ARG82, PLP1, UPS3, SND1, YDR187C,
CCT6, REF2, CAB5, CBS2, COQ4, GCD6, AHA1, GTB1, HEM1, PRP42, PRP28, MNN10, CTA1, DIN7, CCC2, YDR271C, GLO2, MTH1, RNH202, PHM6, HRQ1, SSD1, MHR1, SUR2, GPI11,
HNT2, PFU1, PIB1, HIM1, YFT2, TIM11, PEP7, YDR327W, RQC1, SWR1, MSN5, HXT7, HXT6, HXT3, SPC110, SEM1, CDC40, CTS2, VPS74, FRQ1, ATP17, LSM6, YRA1, NKP1, ATO3,
EFT2, CIN10, RVS167, SAC7, NCB2, PDR15, DFM1, PPM1, THI74, APT2, SSN2, GUK1, YDR455C, TOM1, PFA5, RMT2, PEX29, VPS52, VPS72, PAC11, GMC1, EMI1, GRX2, EMI2, SNA2,
FIT1, STL1, PAU10, YDR544C, YEL077C, YEL075C, YEL073C, DSF1, HXT13, YEL068C, CAN1, PRB1, HAT2, AFG1, VMA8, RML2, PAU2, FRD1, GLY1, YEL045C, IES6, YEF1, MCM3, SPF1, BUD16,
YEL025C, RIP1, VAC8, GLC3, YEL010W, YEA6, YEA4, GIM4, MNN1, FMP52, PAC2, TIR1, PRP22, FAA2, BIM1, SPC25, GPA2, RPN3, PRO3, GCD11, MIG3, SMB1, CHZ1, ZRG8, EDC2,
PHM8, KRE29, MXR1, SAH1, ERG28, CAJ1, TPA1, HOM3, PIC2, FCY2, PET117, PCL6, ICL1, RGI1, ARG56, VTC1, ALD5, YER079W, LDM1, ILV1, MET6, IES5, TSC11, AIM11, MAM1,
GLE2, SPR6, RPL23B, GLO3, YCK3, RSP5, LCP5, GLC7, YER134C, YER135C, YER137C, RTR1, UBP5, SPT15, OXA1, MYG1, YER158C, BUR6, RAD4, BCK2, TMT1, BMH1, DMC1, TOG1, PUG1,
YER186C, YER188W, YRF1-2, YFL067W, YFL066C, YFL065C, YFL064C, AAD16, AAD6, AGP3, AQY3, ALR2, FMP32, FET5, YPT1, TUB2, MIL1, YFL032W, HAC1, CAK1, CAF16, GYP8, EPL1, PAU5, LPD1,
HSP12, IES1, YFL012W, HXT10, AUA1, WWM1, CDC4, SMC1, BLM10, SEC4, NIC96, YPI1, RPN11, YFH7, GCN20, IOC3, CMK1, GSY1, AIP5, YFR018C, FAB1, ATG18, ROG3, HIS2, PTR3,
RPL2A, QCR6, YFR035C, ERJ5, HXK1, YFR054C, IRC7, PAU11, YPS5, MNT2, FZF1, RTG2, PDE1, RAI1, ANK1, CSE1, HAP2, SEC15, MTC3, VRG4, MDM34, CLG1, VAM7, NCS6, CHC1,
YGL204C, KEX1, ARO8, IME4, STR3, ATG1, MPT5, YGL176C, ROK1, HUR1, CUP2, YGL165C, RAD54, AMS1, TIP20, ITC1, RSM23, MET13, GPG1, COQ8, SNF4, YGL114W, NSA1, MLC1, YGL102C,
YGK1, USE1, SRM1, TOS8, VPS45, PAN2, MIY3, DBP3, YGL069C, PYC1, RAD6, OLE1, PRM8, MST27, TIF4632, YGL034C, STT3, ALK1, CKB1, JAC1, KAP122, PUF4, PDR1, SCL1, MPO1,
PMC1, CDH1, ECT1, STF2, MSB2, YGR017W, UGA1, YGR025W, YGR026W, MSP1, IMO32, GSC2, TIM21, YGR039W, NQM1, YGR045C, MUP1, ERG25, SPT4, VHT1, ROM1, ENV11, UPF3, YGR073C, SMD1,
YGR079W, DRN1, ESP1, PCP1, CLB1, YGR111W, SHY1, DAM1, SPT6, ASN2, YGR126W, YGR130C, FHN1, PRE9, SKN1, THI4, RSR1, MTR3, RTS3, GTR2, CLC1, ATF2, PBP1, OKP1, RNR4,
QCR9, TFG1, HIP1, TDH3, PDX1, XKS1, SNG1, PCT1, TDA10, CIR1, RSM27, GPI1, MRPL9, TOS2, YGR237C, CPD1, SOL4, MGA1, NOP19, ENO1, COQ6, GND2, MTM1, RAD2, APL6,
YGR272C, YGR273C, CWC22, SCW4, BGL2, ERV29, BIO2, MAL13, YRF1-3, YHL049C, ARN2, PAU13, CBP2, MUP3, WSC4, SNF6, OPI1, PRS3, YHL008C, STE20, LAG1, OSH7, LEU5, TCD1, NEM1,
GPA1, ARG4, MAS2, VMA16, YHR033W, VMA10, COX6, CPR2, VMA22, RPP1, HTD2, PCL5, OSH3, STE12, RTC3, RPF1, HXT4, PAL2, GRE3, YPT35, TRR2, CDC12, CTM1, YHR112C, APE4,
BZZ1, COX23, ORC6, SET1, LSM12, YHS7, YHR130C, YCK1, SPL2, YHR138C, SPS100, CRP1, MRPL6, IMP3, PEX28, SPO12, LIN1, MTG2, SPC97, CTR2, OYE2, RGD3, KOG1, ERG9, LNP1,
MDM31, SET5, CRG1, FLO5, YHR212C, YHR213W, YHR214W, PHO12, YHR217C, YHR218W, YIL177C, CSS1, YIL168W, YIL165C, NIT1, SUC2, COA1, GUT2, ESL1, MCM10, TPM2, TMA108, OM45, TAO3, KGD1,
SIM1, QDR2, RPI1, PRM5, HIS5, SEC24, YIL108W, PFK26, FYV10, ICE2, THS1, SEC28, RPN2, SEC6, FIS1, EFM4, YRB2, YIL060W, VHR1, PCL7, DFG10, SYG1, MET30, PKP1, CKA1,
BCY1, YKE4, RPB3, FAF1, VID28, BAR1, EPS1, INP51, SGN1, RPR2, MET28, YAP5, FLO11, YIR020C, SEC11, INA22, YVH1, DAL3, HYR1, YIR043C, YIR044C, YJL225C, YJL218W, YJL213W, OPT1,
RCY1, PRP21, UBP12, ELO1, CDC6, RPS14B, BUD19, GON7, ATG27, TOH1, SET2, QCR8, TPK1, YJL163C, FMP33, HSP150, CIS3, SSY5, FBP26, SMT1, SFH5, ROQ1, TIM17, YUR1, URA2,
TRK1, PBS2, SPT10, NIT2, LSM1, ALB1, YJL118W, MDV1, YJL107C, GSM1, GSH1, CHS6, YJL028W, YJL027C, APS3, YJL017W, CCT3, VTC4, CCT8, CTK2, SYS1, PRE3, SAG1, MHO1, TDH2,
MET3, PEX39, ILV3, YJR018W, BNA1, HUL4, VPS55, UTR1, HIT1, APS2, MNN14, ARP3, LIA1, HOC1, MIR1, YJR084W, TMH11, STE18, YJR087W, BUD4, ECM27, LIH1, PXP2, YJR114W, YJR115W,
ATP2, STR2, MNS1, MCM22, TIM8, TTI2, IML1, HMS2, DAN1, DAL5, AAD10, THI11, SOR1, MPH3, COS5, COS9, SRY1, OXP1, DOA1, TRP3, UBA1, CBT1, LOS1, EAP1, PEX1,
YKT6, MIA40, SDS22, CNB1, PXA2, FAT3, SPE1, LOT5, STE3, YKL177W, MRP49, PIR1, PIR3, RCN1, RPC25, MRP8, TGL1, OCT1, PMU1, PGM1, DGR2, ABF1, HAP4, SEG2, YJU2,
MBR1, YKL091C, CAB3, CYT2, MDH1, RRP14, SMY1, MUD2, YNK1, YET1, MNR2, TOA2, ASK1, LPX2, DCW1, PTM1, YKL033W-A, YKL030W, TFA1, URA6, ATP7, LAC1, MET14, VPS1, FPT1,
YKR012C, PRY2, YPT52, RQT4, GMH1, SPO14, YKR033C, DID2, CAF4, YKR045C, TRK2, MRS4, DYN1, GLG1, TIF1, KTR2, OAF3, PAM17, GPT2, BET3, YKR070W, ECM4, VPS501, MTD1, HBS1,
MRPL20, UBP11, SIR1, YLL067C, YLL066C, YLL065W, AYT1, MHT1, MMP1, GTT2, YLL056C, YCT1, YLL053C, COF1, LDB18, YBT1, FPS1, ATG10, YLL037W, HSP104, SSA2, HIF1, SPA2, YLL020C, COX19,
COX17, DRS1, DNM1, SSK1, LOT6, GAT3, PML1, YEH2, IZH3, AAT2, ADE16, RPL15A, YLR030W, YLR031W, SMF3, MLH2, PAU23, AFB1, STU2, FRE8, EMA19, SHM2, FRS1, SND2, PET309,
FYV7, MEF1, XYL2, LAM6, FMP25, BOS1, GAL2, RAX2, SMC4, ALT1, XDJ1, NYV1, IOC2, CHA4, APC9, SEN2, CCW12, YLR112W, CFT2, YPS1, YLR122C, DCN1, USB1, PDC5, SLX4,
TIS11, RRN5, DPH6, SPE4, PEP3, ACS2, YLR159W, YLR162W, SHH4, PUS5, APS1, TAG1, YLR177W, TFS1, SAM1, VTA1, HCR1, NCW2, NMT1, NOP56, CPR6, TOP3, THI7, GPN3, CDD1,
RCK2, YEF3, SSP120, YLR255C, HAP1, YLR257W, GSY2, HSP60, YPT6, DBP9, YLR280C, ECI1, GCD7, SEC72, ECM38, EXG1, YLR302C, CDC25, CDC3, MMS22, PEX30, TMA10, REC102, JIP3, YLR345W,
DIC1, ORM2, NIT3, RSC2, DCR2, GRX8, SSQ1, ROM2, YLR374C, FBP1, CST9, COX8, AFG2, BDF1, SFP1, GAG1, CDC73, RPN13, SPP382, IMD3, FMP27, GAB1, PAU4, YLR462W, YLR463C,
YLR464W, YRF1-4, YML133C, COS3, YML131W, COX14, ERG13, TUB3, VAN1, COQ5, URA5, AIM33, CPR3, FPR3, HUG1, IMD4, GSF2, UNG1, YML018C, PPZ1, ERV25, RAD33, GLO1, YML003W, CDC5,
MIX17, MVP1, PLB1, ADI1, ERG5, MSS1, TAP42, EIS1, SUB1, ARG80, AAC1, YMR057C, FET3, TVP18, ABF2, YMR075C-A, NAM7, YMR086C-A, YMR090W, AIP1, MUB1, LAF1, YMR103C, PGM2, MGR3,
YMR119W-A, YMR122C, PKR1, ECM16, POM152, RRB1, GID8, PSO2, YMR141C, SWP1, RIM13, YMR155W, AIM36, MRPS8, DNF3, MSS11, DDR48, YMR173W-A, SIP18, FPY1, SSO2, ADD37, MRPS17, SPG5, YMR194C-A,
YMR196W, VTI1, RAD14, TOM40, YMR206W, YMR209C, EFR3, SKY1, UBP8, MRE11, RNH1, TAF9, COA6, GAD1, HOR7, MLO1, COX7, TPS3, SAP30, PRP24, SCS7, BUL1, ATR2, RIT1, YKU70,
MRPL33, ABZ2, TDA1, JNM1, YMR294W-A, GSR1, PRC1, UBP15, PRE5, DIA1, FET4, YMR320W, SNO4, YMR324C, YRF1-6, YNL337W, COS1, SNZ2, AAD14, RPD3, PFA3, LEM3, ATP11, DAL82, EMW1,
RFA2, MCK1, MRPS18, BXI1, YPT11, RPS19B, TOS6, MRX6, RIM21, PUS4, MID1, CUS2, MRPL10, POP3, HCH1, PRM1, CAF120, YNL276C, GOR1, SEC2, YIF1, SIP3, TEX1, NRD1, RAD50,
CWC25, ZWF1, YTP1, CSL4, PDR16, YNL226W, SQS1, ATG4, POP1, ALG9, MGS1, PPN2, VID27, MRX7, YNL208W, RTT106, YNL198C, WHI3, YNL193W, CHS1, DUG3, SRP1, RPS3, TDA7, MDG1,
SKO1, CBK1, YGP1, IGO1, PGA2, LSM7, EAF7, FPR1, YNL134C, TOM22, ESBP6, TOM70, DCP2, RPC19, DBP2, YNL109W, PHO23, APP1, RHO2, TPM1, IMP4, RPL16B, AQR1, ALG11, YNL046W,
IDH1, NCE103, KTR5, SSN8, HDA1, ARK1, YNL019C, PUB1, HEF3, YNL011C, MRP7, CIT1, SWM2, VPS27, URK1, PHO91, MRPL50, MPP6, PPG1, SOL1, MRPS12, COQ2, BRE5, NOG2, ESF2,
HOL1, BIO5, YNR071C, YNR077C, AAD15, BDS1, CSS3, DCP1, SPT20, RIB4, PPM2, VPS68, MDH2, HRP1, SMF1, RPS19A, MCH4, MDY2, ZEO1, INO4, ITR2, PKH2, SDD3, WRS1, HAL9,
MPD2, ADH1, REX4, MDM20, DSC2, SDH5, NBA1, APM4, THI20, PSH1, DDR2, YOL050C, OPI10, YOL029C, MIM1, CMK2, HRD1, HTZ1, PLB3, MDM12, SIN3, IZH2, ALG6, YSP3, TSR3,
SLG1, TIR4, ROD1, SFM1, STI1, CIN5, CYC2, HIR2, CKB2, YOR041C, CUE5, IRC23, TMC1, YOR053W, VHS3, SLD7, YNG1, CYT1, ALG8, RTS2, ATX2, WHI5, OST3, YVC1, CMR2,
KTR1, CRC1, YOR105W, VAM3, LEU9, INP53, YOR111W, TRS33, RPT5, RTC5, GCY1, PFY1, RGA1, ORT1, YOR131C, VPS17, SIA1, RUP1, ARP8, LSC1, THI80, YOR146W, MRPL23, RPB2, SLP1,
ISN1, SME1, GET4, SEY1, SWT1, RPS28A, YOR169C, DCS2, ALE1, SER1, TUF1, TOA1, BFR1, YOR203W, DED1, PTP2, STE4, SAS5, SPR2, AIM41, RUD3, STE13, RCN2, HER1, WTM2,
WTM1, MKK1, DFR1, MET7, SSP2, ESA1, ENV9, APC5, TUM1, TRE2, RPT4, GCD1, VPH1, TPO4, RFM1, RDL1, RDL2, YOR289W, UAF30, ISW2, SLY41, DGK1, SPS4, YOR314W, SFG1,
FAA1, FRT1, VMA4, ALA1, MNE1, TFB6, GDS1, SNX3, GDH1, FIT2, FIT3, YOR385W, PHR1, YOR389W, HSP33, ERR1, YRF1-7, FEX2, YPL277C, SAM3, SAM4, PBI1, ATP15, KAR9, ACM1,
YPL264C, APM1, YPL257W, BBP1, ATG41, GYP5, GAL4, YPL247C, RBD2, YPL245W, CIN2, VMA11, CET1, FLC1, SAR1, CBP3, PUS1, RKM1, YIG1, ETL1, OXR1, DDC1, RSA1, PRM3, POS5,
MRN1, CTI6, TCO89, PPQ1, COX10, OYE3, YPL162C, BEM4, CDC60, KIP2, PEP4, PRP46, PPT2, PXA1, NOP53, KES1, POC4, FRK1, RDS2, TAF14, KAP120, VPS30, BEM3, PEX25, CQD1,
YPL108W, DPC25, SSE1, SYH1, MSD1, ATG21, YDC1, SEC16, ATP4, YPL077C, YTA6, HTC1, CWC27, TIM50, MFM1, PDR12, SUR1, LGE1, LEE1, ARL3, DIG1, VPS16, YPL039W, SRL4, TRM44,
ERG10, SKS1, RMI1, MET12, RAD1, ULP1, VTC3, CTF19, AEP3, LSP1, ULA1, SNF8, HAT1, PDH1, HAL1, MRX21, YPR012W, CMR3, MCM4, ATP20, YME1, CCL1, YOP1, APL4, YPR039W,
THP3, MCM16, ATG11, JID1, YPR064W, UBA3, ISA2, MED1, LTP1, TKL1, OPY2, MDM36, ASA1, SUA7, SRP54, YPR089W, YPR092W, ASR1, YPR096C, LEC1, TMH18, MRPL51, RPL11A, PRE2, COG4,
YTH1, RPC40, HOB2, CLB5, CTR1, YLH47, MSS18, CTF4, MEP3, YPR148C, SUE1, URN1, MAY24, TDA6, GPH1, SGV1, TIF3, RHO1, NUT2, BET2, AOS1, GDB1, ATG13, PZF1, RPC82,
QCR2, AQY1, HPA2, YPR195C, YPR197C, ARR1, YPR202W, YPR203W, GDH3, BDH2, BDH1, GPB2, GEM1, SPC72, YAL045C, PTA1, CDC24, CLN3, CYC3, GIP4, SNC1, SAW1, TPD3, NTG1, SYN8,
CYS3, MDM10, FUN14, ERP2, SSA1, EFB1, VPS8, TFC3, ERP1, SWD1, ADE1, PAU7, DFP2, MST28, SWH1, YAR060C, YAR062W, YAR068W, YBL112C, YBL111C, YBL109W, MIX23, SEA4, SFT2, YBL100C,
MRX3, ROX3, MRP21, HOI1, CDC27, ALG3, PET112, NUP170, PRS4, UBP13, YEL1, CMC2, IAI11, MOH1, RRT1, COR1, PRE7, MRPL16, YBL036C, HEK2, RRN10, HAP3, APN2, ALK2, UTP20,
GPI18, DSF2, FLR1, IPP1, YBR012C, GAL1, ETR1, YPK3, EDS1, HMT1, PDX3, CSG2, FAT1, TCM62, RFS1, MRX18, MUM2, ORC2, ECM2, YBR071W, HSP26, RDH54, ECM33, SEC18, POL30,
KHA1, TOK1, SRS2, ARG3, EXO70, IML2, SCP160, PRY1, PRY3, PSF2, DLS1, TIM54, IRC8, MTR4, CHM7, UBX6, RTT101, AIM22, SDH9, MHP1, BET4, YLL017W, FDH2, YPR204W, YAR009C,
YCL019W, YCL075W, YDR034C-D, YDR098C-B, YDR170W-A, YDR365W-B, YER160C, YEL076C, YEL076C-A, YER138C, YGR161C-D, YGR027W-B, YGR038C-B, YGR109W-A, YHL009W-A, YJR027W, YLR157C-B, YLR035C-A, YLR227W-B, YML045W, YML039W, YMR045C, YNL284C-A, YNL284C-B, YOL103W-B,
YOR142W-B, YOR343W-B, YPR158C-D, YPL060C-A, YBL101W-B, YBR012W-B, YDR210C-D, YDR210W-B, YDR261C-D, YDR261W-B, YGR161W-B, YHR214C-B, YJR029W, YLR410W-B, YMR050C, YNL054W-B, YOR192C-B, YPR158W-B

Microarray analysis - WT vs TF Deletion (indirect evidence; Reimand 2010, PMID 20385592). Strain BY4741; S288C; R1158. Condition: Standard YPD conditions Dataset ewxtracted from The Longhorn Array Database (LAD). Transcription factor gene deletion. Genes positively regulated (326):
YBR089W, PHO5, YMC2, OPY1, EHT1, PCH2, GDT1, NTC20, RPS9B, ARO4, TSC10, CTP1, CHA1, RRP7, HIS4, BUD23, ARE1, YCR050C, GCS1, RRI1, TRM8, GGC1, NUS1, PCL2, RRP42,
RPS16B, RPL13A, SES1, VPS54, YDR029W, RRP1, MRX14, DPB4, YDR149C, HOM2, HMO1, ADK1, LYS4, HEL2, PHM6, SRP101, BFR2, YCG1, SVF1, PAL1, TRP4, TIF35, PHO8, RPL12A, VMA8,
GTA1, UTR4, RAD23, ANP1, SMB1, ARB1, HIS1, HMF1, THO1, VHR2, MET6, MYG1, RPL22B, VTC2, CDC14, KGD4, ROK1, SUT1, ARO2, NSA1, MLC1, ARC1, YGK1, YGL039W, LEU1,
SCM4, YGR054W, MUP1, PAC10, YGR079W, HGH1, SER2, YGR210C, ZPR1, YGR228W, YHB1, TNA1, RPL8A, QCR10, GAR1, SPL2, BAT1, YHR214W-A, PHO12, RRT14, RHO3, HIS5, POR2, LYS12, SER33,
MMF1, TIM44, FAF1, REE1, ACO2, ELO1, YJL193W, SWI3, ERG20, RPA34, LCB3, LSM1, ALB1, ASF1, ILV3, MOG1, TDA4, HMS2, BAT2, RPL17A, OAC1, RAD27, KTI12, YKL063C, YKL030W,
TFA1, TCD2, URA6, MAK11, RPC37, TRM2, SIS2, MTD1, HIF1, PAM18, SHM2, REX2, ZRT2, CBF5, VTA1, TOS4, HCR1, UPS1, PWP1, YLR198C, SFH1, DIC1, YLR349W, ILV5, ADE13,
DUS3, DUS4, URA4, MRPL4, FPR4, PDP3, PHO84, ATR1, DAT1, UTP14, YML082W, RRN11, SPT5, CDC5, AIM34, PLB2, BUD22, CCS1, MOT3, UTP15, SPC24, ADE17, PKR1, DLT1, RPL13B,
FDO1, TIF34, SPT21, SSO2, HSC82, GCV2, CIK1, GAS3, RNH1, RNA1, TAF9, RNT1, FAA4, TIF11, DSK2, ADE4, ATM1, UPA2, ADH6, FET4, YMR321C, STB1, POP3, ORC5, ATX1,
MRPL17, SSU72, DUG3, RHO5, NOP13, YNL174W, YNL170W, PGA1, NAF1, DMA2, CYB5, YNL109W, YNL108C, RPS7B, MKS1, YDJ1, YNL058C, COG5, RPC34, NRM1, TIM23, MRPL50, LYS9, CTR9, NOP8,
ALR1, YGK3, MCH4, PAP2, WRS1, TRM10, NUF2, MET22, SPE2, GAL11, YOL029C, MDM38, CSI2, TOP1, RRP6, UTP23, HST3, EXO1, AKR2, WHI2, DBP5, SGO1, CDC21, SKI7, TMA46,
ARF3, RKI1, SER1, YOR200W, MRM1, HIS3, YOR203W, RPB10, RFC1, YOR225W, ISU2, WTM2, DSE3, YOR309C, NOP58, FRT1, RPA43, RPA190, YOR342C, VTS1, PDE2, MRS6, NUD1, ATF1, SAM3,
ACM1, DIM1, KEL3, YAH1, YPL251W, YPL245W, HSP82, RVB2, PUS1, SRP72, RKM1, RPL7B, NAB3, TRE1, NIP100, AIM44, NOP53, TFB2, PEX25, SSU1, RPS6A, ELP3, RPS9A, TIM50, KTR6,
DIG1, SWI1, DSS4, EAF3, TAH18, ARO7, SPE3, RPL11A, FUN12, RFA1, ADE1, KIN3, PHO11, YBL077W, YBL070C, PRS4, SHP1, HEK2, YBL028C, POP8, SCT1, YPK3, UTP18, BNA3, LYS20,
LYS21

Microarray analysis - WT vs TF Deletion (indirect evidence; Reimand 2010, PMID 20385592). Strain BY4741; S288C; R1158. Condition: Standard YPD conditions Dataset ewxtracted from The Longhorn Array Database (LAD). Transcription factor gene deletion. Genes negatively regulated (224):
YBR116C, TPS1, SSE2, SDS24, VVS1, YBR287W, COS2, YCL041C, YCL042W, GLK1, HSP30, GYP7, SNF3, YDL124W, BDF2, STP4, YDL023C, GPD1, PST1, TPS2, SED1, HSP42, YDR222W, PRP42, IAT4,
SAM2, PRB1, GLC3, KRE29, ERG28, PIC2, RGI1, SPI1, YER158C, COS4, YFL040W, AGX1, HSP12, GSY1, IGD1, ROG3, TOS3, ITC1, MET13, PKP2, PRM8, PNC1, RPN14, STF2, GSC2,
CLD1, YGR127W, TPO2, YGR139W, THI4, ECL1, CRH1, FYV8, SOL4, MGA1, RIE1, ERV29, COS6, COS8, MUP3, SLT2, PCL5, HXT1, PAL2, SFB3, GRE3, SPS100, CRG1, RPI1, PRM5,
BCY1, DAL4, YIR043C, YIR044C, QCR8, CIS3, IRC9, YAK1, NCA3, GSH1, YJL017W, HXT16, MCR1, MRP8, LHS1, YET1, SFK1, TUL1, ATP7, YKR012C, PRY2, KTR2, PTR2, UBI4, HSP104,
NFG1, SRN2, YPS1, YPS3, TIS11, PUT1, GID11, YLR152C, ASP3-1, YLR156W, ASP3-2, YLR159W, YLR161W, TAG1, YLR177W, TFS1, NCW2, HRD3, YLR252W, YLR257W, GSY2, DCS1, YLR282C, YLR297W, ECM38,
TMA10, MID2, ORM2, STE11, VIP1, PUN1, CAR2, COS3, MSC1, NGL3, TSL1, YMR007W, PLB1, MSS1, RCH1, ARA2, RNA14, YMR090W, YMR103C, YPK2, PGM2, GAT2, NDE1, ALD3, ALD2,
DDR48, YMR173W-A, SIP18, SPG5, GAD1, HOR7, YMR254C, YMR304C-A, SCW10, YMR306C-A, YMR315W, COS1, THI12, YNL319W, BXI1, GOR1, CHS1, YGP1, YNL134C, YNL095C, YNL040W, IDH1, NCE103, CRZ1, IDP3,
PET8, CIT1, AGA1, MNT4, YOL160W, HXT11, YOL153C, DDR2, RRT8, CMK2, PLB3, PEP12, TMC1, PEX27, PTP2, STE13, RCN2, TPO4, MPD1, YOR289W, TYE7, FRE5, YOR385W, ATG41, YPL247C,
USV1, ALG5, GRE1, FLC1, OYE3, PEP4, ATG5, YPL088W, YDC1, RGL1, SUR1, CIP1, FUN19, UIP3, RCR1, UGA2, YRO2, MRX18, ECM8, KHA1, PRY1, TDH1, UBX6, HXT12
